ORAI1 gain-of-function mutation
KEGG variant 84876v2, Homo sapiens
Type: Gain of function
Gene: ORAI1  ORAI calcium release-activated calcium modulator 1

## Variations
  mutations; OmimVar: 610277

## Networks
  Calcium signaling (nt06528)

## Diseases
  Tubular aggregate myopathy (H02258)

## References
  Silva-Rojas R et al. STIM1/ORAI1 Loss-of-Function and Gain-of-Function Mutations Inversely Impact on SOCE and Calcium Homeostasis and Cause Multi-Systemic Mirror Diseases. Front Physiol 11:604941 (2020) PMID:33250786
  Nesin V et al. Activating mutations in STIM1 and ORAI1 cause overlapping syndromes of tubular myopathy and congenital miosis. Proc Natl Acad Sci U S A 111:4197-202 (2014) PMID:24591628
